SEC11C (Homo sapiens): relations recorded in Recon X
These relations were computed from reaction records, so a cited paper may support only one of the underlying steps.

SEC11C controls consumption of Protein N6,N6,N6-trimethyl-L-lysine.
SEC11C controls production of N(6),N(6),N(6)-trimethyl-L-lysine.
SEC11C is in a complex with SEC11A; SPCS1 [PMID 14681455, 34388369]; SPCS2 [PMID 14681455, 34388369]; SPCS3 [PMID 14681455, 34388369].